# ZNF541
Organism: Homo sapiens
Identifier: Q9H0D2
Protein name: Zinc finger protein 541

Regulation collected from pathway and interaction resources:
- AR (Androgen receptor) regulates transcription of ZNF541 [HTRIdb; PMID 20610535]
- TP63 (Tumor protein 63) induces transcription of ZNF541 [HTRI, HTRIdb, DoRothEA confidence D; PMID 17521434]

Intercellular roles and location: intracellular